EC 1.14.11.57: L-proline trans-4-hydroxylase (BRENDA)
Reaction: L-proline + 2-oxoglutarate + O2 = trans-4-hydroxy-L-proline + succinate + CO2
Class: Oxidoreductases > Acting on paired donors, with incorporation or reduction of molecular oxygen > With 2-oxoglutarate as one donor, and incorporation of one atom of oxygen into each donor
KEGG pathways: Arginine and proline metabolism

Lawrence, C.C.; Sobey, W.J.; Field, R.A.; Baldwin, J.E.; Schofield, C.J. Purification and initial characterization of proline 4-hydroxylase from Streptomyces griseoviridis P8648: a 2-oxoacid, ferrous-dependent dioxygenase involved in etamycin biosynthesis (1996), Biochem. J., 313, 185-191.
Organisms: Streptomyces griseoviridis, Streptomyces griseoviridis P8648
Substrates and products: L-proline + 2-oxoglutarate + O2 -> trans-4-hydroxy-L-proline + succinate + CO2 [Streptomyces griseoviridis, Streptomyces griseoviridis P8648]; the enzyme displays strict requirements for ferrous ion and 2-oxoglutarate, no cosubstrate: 2-oxopentanoate, 2-oxoadipate, pyruvate or 2-oxomalonate. L-Proline-uncoupled turnover of 2-oxoglutarate to succinate and CO2 is observed [Streptomyces griseoviridis, Streptomyces griseoviridis P8648]
Metals and ions: Cu2+ (about 10-15% of the activity with iron) [Streptomyces griseoviridis]; Iron (strict requirements for ferrous ion and 2-oxoglutarate, maximum activity at 0.03 mM) [Streptomyces griseoviridis]
Activators (+): catalase (presence of catalase causes 20-30% increase in the turnover of L-proline) [Streptomyces griseoviridis]; pyridine-2,6-dicarboxylate [Streptomyces griseoviridis]
Inhibitors (-): 2-oxoglutarate (inhibitory above 0.5 mM) [Streptomyces griseoviridis]; 3,4-dihydroxybenzoate [Streptomyces griseoviridis]; Co2+ (0.5 mM, complete inhibition) [Streptomyces griseoviridis]; diethyl dicarbonate (complete inhibition. Inactivation can be partially prevented by the inclusion of L-proline and 2-oxoglutarate in the preincubation mixture) [Streptomyces griseoviridis]; L-ascorbate (ascorbate causes a time-dependent inhibition of L-proline hydroxylation. The addition of ascorbate does not stimulate L-proline-coupled turnover of 2-oxoglutarate, but does stimulate L-proline-uncoupled turnover) [Streptomyces griseoviridis]; Pyridine-2,4-dicarboxylate (competitive with respect to 2-oxoglutarate) [Streptomyces griseoviridis]; Pyridine-2,5-dicarboxylate [Streptomyces griseoviridis]; Zn2+ (0.5 mM, complete inhibition) [Streptomyces griseoviridis]
IC50: 0.005 mM for Pyridine-2,4-dicarboxylate (pH 7.5, 35°C) [Streptomyces griseoviridis]; 0.032 mM for 3,4-dihydroxybenzoate (pH 7.5, 35°C) [Streptomyces griseoviridis]; 0.049 mM for Pyridine-2,5-dicarboxylate (pH 7.5, 35°C) [Streptomyces griseoviridis]
KM: 0.032 mM for 2-oxoglutarate (pH 7.5, 35°C) [Streptomyces griseoviridis]; 0.445 mM for L-proline (pH 7.5, 35°C) [Streptomyces griseoviridis]
Specific activity: 907 µmol/min/mg (pH 7.5, 26°C) [Streptomyces griseoviridis]
Subunits: monomer (1 * 35000, SDS-PAGE) [Streptomyces griseoviridis]
Molecular weight: 35000 Da (1 * 35000, SDS-PAGE) [Streptomyces griseoviridis]; 38000 Da (gel filtration) [Streptomyces griseoviridis]
Storage: -20°C, about 30% loss of activity by freezing and thawing [Streptomyces griseoviridis]; 4°C, 4-5 h, stable [Streptomyces griseoviridis]

Shibasaki, T.; Mori, H.; Chiba, S.; Ozaki, A. Microbial proline 4-hydroxylase screening and gene cloning (1999), Appl. Environ. Microbiol., 65, 4028-4031.
Organisms: Dactylosporangium sp. RH1
Natural substrates and products: L-proline + 2-oxoglutarate + O2 -> trans-4-hydroxy-L-proline + succinate + CO2
Specific activity: 2080 µmol/min/mg (pH 6.5, 35°C)
Subunits: monomer (1 * 31000, SDS-PAGE, 1 * 29715, calculated)
Molecular weight: 29715 Da; 31000 Da (gel filtration)
Cloning: expression in Escherichia coli
Purification: partial